RPL15A (SGD:S000004019)
GO-CAM causal activity model. Organism: Saccharomyces cerevisiae S288C.

Annotated activities:
- RPL15A has RNA binding [direct assay: PMID 6337137]
- RPL15A acts in cytoplasmic translation [direct assay: PMID 6814480]
- RPL15A acts in cytosolic large ribosomal subunit assembly [mutant phenotype: PMID 37865285]
- RPL15B acts in cytosolic large ribosomal subunit assembly [mutant phenotype: PMID 37865285]
- RPL36A acts in cytosolic large ribosomal subunit assembly [mutant phenotype: PMID 37865285]
- RPL36B acts in cytosolic large ribosomal subunit assembly [mutant phenotype: PMID 37865285]
- RPL15A acts in maturation of LSU-rRNA [mutant phenotype: PMID 37865285]
- RPL15B acts in maturation of LSU-rRNA [mutant phenotype: PMID 37865285]
- RPL36A acts in maturation of LSU-rRNA [mutant phenotype: PMID 37865285]
- RPL36B acts in maturation of LSU-rRNA [mutant phenotype: PMID 37865285]
- RPL15A has structural constituent of ribosome [direct assay: PMID 6814480]
Other statements:
- RPL15A (part of cytosolic large ribosomal subunit) [direct assay: PMID 6814480]